Organism: Homo sapiens

Subunits:
Syntaxin-16 (STX16, UniProt O14662). SNARE involved in vesicular transport from the late endosomes to the trans-Golgi network.
Vesicle-associated membrane protein 3 (VAMP3, UniProt Q15836). SNARE involved in vesicular transport from the late endosomes to the trans-Golgi network.
Vesicle-associated membrane protein 4 (VAMP4, UniProt O75379). Involved in the pathway that functions to remove an inhibitor (probably synaptotagmin-4) of calcium-triggered exocytosis during the maturation of secretory granules. May be a marker for this sorting pathway that is critical for remodeling the secretory response of granule

Enzyme or complex: SNARE complex (VAMP3, VAMP4, STX16)